Organism: Homo sapiens

Regulation collected from pathway and interaction resources:
1. MYC (Myc proto-oncogene protein) inhibits [this gene product] [SPIKE; PMID 17093053]
2. FOXA3 (Hepatocyte nuclear factor 3-gamma) represses transcription of [this gene product] [Pavlidis2021; PMID 25225406]
3. Transcription factors without a cited paper, each regulates transcription of [this gene product]: HIF1A [TFe, DoRothEA confidence A]
4. Binding partners, no direction known: [this gene product] [HINT, HPRD; PMID 2986725, 6088481]

Intercellular roles and location: intracellular, transmembrane, transmembrane predicted

Target: COX4I2
Identifier: Q96KJ9
Protein name: Cytochrome c oxidase subunit 4 isoform 2, mitochondrial